Schematic representation of the metabolic pathway for arsenic biomethylation reactions in the arsenic-rich sediments
Microbially Mediated Methylation of Arsenic in the Arsenic-Rich Soils and Sediments of Jianghan Plain. Xian-Chun Zeng, et al. Front Microbiol. 2018;9:1389. PMC6043643, F7
